Automatic matches of the figure's words to Homo sapiens gene names (unchecked): CYP21A2, CYP19A1, CYP17A1, CYP11A1

Caption: Steroid biosynthetic pathway. In humans, 17,20 lyase activity of CYP17A1 converts 17α-hydroxypregnenolone (17OH-PREG) to dehydroepiandrosterone (DHEA) but does not effectively convert 17α-hydroxyprogesterone (17OH-PROG) to androstenedione. The DHEA is the precursor for androgen production and (dihydrotestosterone) DHT is the potent form of androgen with higher affinity towards androgen receptor (AR) than testosterone (T). The 17α-hydroxy position of 17OH-PREG is highlighted in red to show the difference from PREG.
Paper: Mechanism of the Dual Activities of Human CYP17A1 and Binding to Anti-Prostate Cancer Drug Abiraterone Revealed by a Novel V366M Mutation Causing 17,20 Lyase Deficiency. Mónica Fernández-Cancio, et al. Pharmaceuticals (Basel). 2018 Jun;11(2):37. PMC6027421, F2
Pathway figure: Steroid biosynthetic pathway
